Regulon: HisR regulon
Organism: Dorea longicatena DSM 13814
Source: RegPrecise 3
Regulator type: Transcription factor
Regulation mode: repressor
Size: 10 genes in 3 operons
Method: comparative genomics reconstruction; positions are relative to the first gene's start codon
Biological process: Histidine biosynthesis
Effector: Histidine
Regulator family: TrpR
Regulator locus tag: DORLON_01427
Regulog: HisR - Clostridia-3

Regulated operons:
- hisR. Site: GAATTTAGTGTGTTAAAATG at 24 (score 5.3). Genes: hisR (DORLON_01427): Predicted histidine repressor, TrpR family.
- hisX-hisY-hisZ. Site: GATTTTAGTGTGATAAAGTA at -94 (score 5.2). Genes: hisX (DORLON_00748): Histidine ABC transporter, histidine-binding protein (TC 3.A.1); hisY (DORLON_00747): Histidine ABC transporter, permease protein; hisZ (DORLON_00746): Histidine ABC transporter, ATP-binding protein.
- hisZ-hisG-hisD-DORLON_00477-hisB-hisIE. Site: CATGGTAGCACACTAAAGTA at -50 (score 5). Genes: hisZ (DORLON_00474): ATP phosphoribosyltransferase regulatory subunit (EC 2.4.2.17); hisG (DORLON_00475): ATP phosphoribosyltransferase catalytic subunit (EC 2.4.2.17); hisD (DORLON_00476): Histidinol dehydrogenase (EC 1.1.1.23); DORLON_00477: hypothetical protein; hisB (DORLON_00478): Imidazoleglycerol-phosphate dehydratase (EC 4.2.1.19); hisIE (DORLON_00479): Phosphoribosyl-AMP cyclohydrolase (EC 3.5.4.19) / Phosphoribosyl-ATP pyrophosphatase (EC 3.6.1.31).
